MiR‐26a‐5p as a novel HB repressor
MicroRNA‐26‐5p functions as a new inhibitor of hepatoblastoma by repressing lin‐28 homolog B and aurora kinase a expression. Yutong Zhang, et al. Hepatol Commun. 2018 Jul;2(7):861-871. PMC6049067, F6

Working model of miR‐26a‐5p as a novel HB repressor. The LIN28B–RAN–AURKA signaling pathway plays a crucial role in hepatoblastoma oncogenesis. MiR‐26a‐5p translationally inhibits LIN28B and AURKA expression by targeting their 3′‐UTR, thereby suppressing HB cell growth.

Automatic matches of the figure's words to Homo sapiens gene names (unchecked): LIN28B, RAN, AURKA
